RHEA:15065: acylagmatine amidase

Enzyme classification: EC 3.5.1.40, acylagmatine amidase
Equation: N(4)-benzoylagmatine + H2O = agmatine + benzoate
Left side:
- N(4)-benzoylagmatine [benzoylagmatinium]: CHEBI:57708; formula C12H19N4O, charge 1; SMILES NC(=[NH2+])NCCCCNC(=O)c1ccccc1
- H2O [water]: CHEBI:15377; formula H2O, charge 0; SMILES O
Right side:
- agmatine [agmatinium(2+)]: CHEBI:58145; formula C5H16N4, charge 2; SMILES NC(=[NH2+])NCCCC[NH3+]
- benzoate: CHEBI:16150; formula C7H5O2, charge -1; SMILES O=C([O-])c1ccccc1
Reaction SMILES (left to right): NC(=[NH2+])NCCCCNC(=O)C1=CC=CC=C1.[H]O[H]>>NC(=[NH2+])NCCCC[NH3+].O=C([O-])C1=CC=CC=C1
Status: approved, chemically balanced.
Gene Ontology function: GO:0047618 acylagmatine amidase activity
Cross-references: MetaCyc ACYLAGMATINE-AMIDASE-RXN; KEGG R01425

Literature: PMID:4131159
